Inhibition, Intestinal FXR leads to Hepatic SHP, decreased
Key event relationship 3795, AOP-Wiki
Upstream event: Inhibition, Intestinal FXR
Downstream event: Hepatic SHP, decreased

Part of:
- NFE2/Nrf2 repression to steatosis (AOP 232)